MM 4550
KEGG compound C20815

Properties
- Formula: C13H16N2O9S2
- Exact mass: 408.0297
- Mol weight: 408.41

Reactions
- Epithienamycin E + 2-Oxoglutarate + Oxygen <=> MM 4550 + Succinate + CO2 (R10742, EC 1.14.20.-)

Pathways
- Carbapenem biosynthesis (map00332)
- Biosynthesis of secondary metabolites (map01110)

Cross-references
- PubChem: 254741281
